L-rhamnose degradation in Sphingomonas sp. (strain SKA58)

Class: Carbohydrate degradation

Member: L-rhamnose 1-dehydrogenase (NAD(P)(+)), gene LRA1, UniProt Q1NEJ0, EC 1.1.1.378
  L-rhamnofuranose + NAD(+) => L-rhamnono-1,4-lactone + NADH + H(+) [RHEA:12649] PMID:19187228
  L-rhamnofuranose + NADP(+) => L-rhamnono-1,4-lactone + NADPH + H(+) [RHEA:42668] PMID:19187228
  Evidence for the pathway: curator inference (PMID:19187228)
Member: 2-dehydro-3-deoxy-L-rhamnonate dehydrogenase (NAD(+)), gene LRA5, UniProt Q1NEI6, EC 1.1.1.401
  2-dehydro-3-deoxy-L-rhamnonate + NAD(+) => 2,4-didehydro-3-deoxy-L-rhamnonate + NADH + H(+) [RHEA:36499] PMID:19187228
  Evidence for the pathway: curator inference (PMID:19187228)
Member: 2,4-didehydro-3-deoxy-L-rhamnonate hydrolase, gene LRA6, UniProt Q1NEI7, EC 3.7.1.26
  2,4-didehydro-3-deoxy-L-rhamnonate + H2O => (S)-lactate + pyruvate + H(+) [RHEA:62376] PMID:19187228, PMID:36563174
  Cofactors: Mg(2+)
  Function: Hydrolase that catalyzes the hydrolysis of 2,4-didehydro-3-deoxy-L-rhamnonate to pyruvate and L-lactate (PubMed:19187228, PubMed:36563174). Can also hydrolyze L-2,4-diketo-3-deoxylyxonate and L-2,4-diketo-3-deoxymannonate (PubMed:19187228). In vitro can also use acylpyruvates such as acetylpyruvate and trimethylacetopyruvate (PubMed:36563174). Catalyzes the fifth (last) step in an alternative pathway for rhamnose utilization that does not involve phosphorylated intermediates (PubMed:19187228).
  Evidence for the pathway: curator inference (PMID:19187228)
Member: L-rhamnonate dehydratase, gene rhmD, UniProt Q1NEI8, EC 4.2.1.90
  L-rhamnonate => 2-dehydro-3-deoxy-L-rhamnonate + H2O [RHEA:23080] PMID:19187228
  Cofactors: Mg(2+)
  Evidence for the pathway: curator inference (PMID:19187228)
